Reaction: 2 a nascent peptidoglycan dimer (S. aureus) + 3 H2O = 4 D-alanine + di-trans,octa-cis-undecaprenyl diphosphate + a peptidoglycan with D,D cross-link (S. aureus)
Not balanced or not checked.

The same reaction in each source database:
- ModelSEED: 3 H2O + 2 [N-acetylglucosamine-N-acetylmuramoyl-L-alanyl-D-glutamyl-L-lysyl-(Gly5)-D-alanyl-D-alanine]2 diphospho-undecaprenyl = 4 D-Alanine + Bactoprenyl diphosphate + N-acetylglucosamine--N-acetylmuramoyl-(tetrapeptide) diphospho-undecaprenol dimer with D,D cross-link (S. aureus)

Names: RXN-11065.c; RXN-11065.p; serine-type D-Ala-D-Ala carboxypeptidase
EC numbers: 3.4.16.4 (serine-type D-Ala-D-Ala carboxypeptidase)
Source identifiers: ModelSEED rxn21365, ModelSEED rxn21366
MetaNetX MNXR175900
